One subsystem of OptFlux repository model iTZ479, a genome-scale metabolic model of Thermotoga maritima MSB8: 1 reaction and 3 genes.

reaction | equation | compartment | EC | gene rule | PMID
sucrose hydrolyzing enzyme | H2O + Sucrose → D-Fructose + D-Glucose | cytoplasm | 2.4.1.10, 2.4.1.4, 2.4.1.9 | TM_1414 or (TM_1068 or TM_0752) | -

Genes: TM_1414, TM_1068, TM_0752

Subsystem: Sucrose Metabolism